Organism: Homo sapiens
Source: UniProt family, family

Members (2):
1. OXCT1, OXCT2

Category: 3-oxoacid CoA-transferase